Panose (cpd00537) in ModelSEED biochemistry

formula C18H32O16, charge 0, mass 504.0; SMILES OC[C@H]1O[C@H](OC[C@H]2O[C@H](O[C@H]3[C@H](O)[C@@H](O)C(O)O[C@@H]3CO)[C@H](O)[C@@H](O)[C@@H]2O)[C@H](O)[C@@H](O)[C@@H]1O; InChIKey OWEGMIWEEQEYGQ-UCFFOQEWSA-N

Synonyms: 6-alpha-D-glucosylmaltose; Maltosaccharide; Maltosyl-maltose; Maltotetraose; alpha-D-Glc-(1->6)-alpha-D-Glc-(1->4)-D-Glc; alpha-D-glucopyranosyl-(1->6)-alpha-D-glucopyranosyl-(1->4)-D-glucopyranose

KEGG C00713, G00277, G00746; MetaCyc CPD-13556

Formed in:
- H2O + Pullulans <=> Panose (rxn17914, EC 3.2.1.135)
- H2O + Pullulans <=> 2 Panose (rxn42458, EC 3.2.1.135)
- Sucrose + Maltose <=> D-Fructose + Panose (rxn60467)
Consumed in:
- H2O + Panose => D-Glucose + Brachiose (rxn45590)